A drug

## Properties
  Formula: C20H30O2
  Exact mass: 302.2246
  Mol weight: 302.45

## Efficacy
  Menstruation disorder agent, Progesterone receptor agonist

## Targets
  NR3C3 (PGR)

## Pathways of the targets
  Oocyte meiosis (hsa04114)
  Progesterone-mediated oocyte maturation (hsa04914)
  Estrogen signaling pathway (hsa04915)

This drug is Metogest (USAN/INN).
KEGG drug D05009

## Classification
  Target-based classification of drugs > Nuclear receptors > Estrogen like receptors > 3-Ketosteroid receptor > NR3C3 (PGR)

## Comment
  Progestin

## Cross-references
  CAS: 52279-58-0
  PubChem: 47206736
  LigandBox: D05009
  J-GLOBAL: J10.382I
